MNXR204408: reaction in the MetaNetX namespace

Reaction: (E)-4-hydroxynon-2-enal (MNXM1371961) [side 1] + H(+) (MNXM1) [side 2] + ADP (MNXM40333) [side 2] + phosphate (MNXM9) [side 2] = (E)-4-hydroxynon-2-enal (MNXM1371961) [side 2] + ATP (MNXM3) [side 2] + H2O (WATER) [side 2]
Mass and charge balanced. Transport between compartments.

The same reaction in each source database:
- VMH CE2006te: Water [cytosol] + ATP [cytosol] + 4-hydroxy-2-nonenal [cytosol] => h [cytosol] + ADP [cytosol] + hydrogenphosphate [cytosol] + 4-hydroxy-2-nonenal [extracellular]
